Organism: Saccharomyces cerevisiae S288C
EC: 1.1.2.3
Location: Mitochondrion intermembrane space
General function: Involved in catalytic activity
Specific function: (S)-lactate + 2 ferricytochrome c = pyruvate + 2 ferrocytochrome c + 2 H(+)

Pathways:
Pyruvate metabolism (PW002447); Pyruvate metabolism (ec00620)

Metabolites:
Pyruvic acid; L-Lactic acid; hydron

Gene Ontology:
Function: catalytic activity; binding; nucleotide binding; FMN binding; ion binding; cation binding; metal ion binding; transition metal ion binding; iron ion binding; oxidoreductase activity; heme binding
Process: metabolic process; oxidation reduction

References:
PMID 3004948, PMID 9169872, PMID 6365548, PMID 3902473, PMID 165435, PMID 11502169, PMID 776230, PMID 14562106, PMID 2329585, PMID 11914072

Protein: Cytochrome b2, mitochondrial (CYB2, YML054C, UniProt P00175); also called L-lactate dehydrogenase [Cytochrome], L-lactate ferricytochrome C oxidoreductase, L-LCR